ODF4 (Homo sapiens): relations recorded in Comparative Toxicogenomics Database

ODF4 is affected by (+)-catechin [PMID 24763279]; PhIP [PMID 20816883]; benzo[a]pyrene [PMID 27901495]; tebuconazole [PMID 30458266].